# Mucosal lining of the colon
Organism: Homo sapiens
Source: UniProt tissue, tissue

Members (2):
1. ADAMDEC1, FOXO1